Network: Mutation-inactivated p16(INK4a) to p16-cell cycle G1/S
KEGG network element N00070, Homo sapiens
Type: Variant

## Definition
CDKN2A* // (CCND+CDK4/6) -> RB1 // E2F

## Steps
1. CDKN2A* has lost its interaction with (CCND+CDK4/6) ((CCND1, CCND2, CCND3)+(CDK4, CDK6)).
2. (CCND+CDK4/6) acts upstream of RB1.
3. RB1 has lost its interaction with E2F (E2F1, E2F2, E2F3).

## Variants
- 1029v2 (CDKN2A*)  CDKN2A mutation

## Genes
- CDKN2A; cyclin dependent kinase inhibitor 2A (GeneID 1029)
- CCND1; cyclin D1 (GeneID 595)
- CCND2; cyclin D2 (GeneID 894)
- CCND3; cyclin D3 (GeneID 896)
- CDK4; cyclin dependent kinase 4 (GeneID 1019)
- CDK6; cyclin dependent kinase 6 (GeneID 1021)
- RB1; RB transcriptional corepressor 1 (GeneID 5925)
- E2F1; E2F transcription factor 1 (GeneID 1869)
- E2F2; E2F transcription factor 2 (GeneID 1870)
- E2F3; E2F transcription factor 3 (GeneID 1871)

## Network maps
- Pancreatic cancer (nt06262)
- Non-small cell lung cancer (nt06266)
- Melanoma (nt06268)
- Chronic myeloid leukemia (nt06276)
- Cell cycle (cancer) (nt06230)

## Pathways
- Pancreatic cancer (hsa05212)
- Chronic myeloid leukemia (hsa05220)
- Melanoma (hsa05218)
- Non-small cell lung cancer (hsa05223)

## Diseases
- Pancreatic cancer (H00019)
- Chronic myeloid leukemia (H00004)
- Melanoma (H00038)
- Non-small cell lung cancer (H00014)

## References
- Schmid RM. Genetic basis of pancreatic cancer. Best Pract Res Clin Gastroenterol 16:421-33 (2002) doi:10.1053/bega.2002.0316
- Calabretta B and Perrotti D. The biology of CML blast crisis. Blood 103:4010-22 (2004) doi:10.1182/blood-2003-12-4111
- Miller AJ and Mihm MC Jr. Melanoma. N Engl J Med 355:51-65 (2006) doi:10.1056/NEJMra052166
- Meuwissen R and Berns A. Mouse models for human lung cancer. Genes Dev 19:643-64 (2005) doi:10.1101/gad.1284505
